Possible Homo sapiens genes, matched automatically to the figure's text: BCL2, PPP3R1, NFATC3, PRKCB, PRKCZ, MAPK8, BAD, MAPK3, CASP3, NFATC1, PRKACA, YWHAZ, CALM3, YWHAB, PRKCE, EP300, NR4A1, YWHAH, NFATC2, PRKCD, YWHAG, YWHAE, CSNK2A1, MEF2D, SFN, MAP3K8, NUP214, RAN, AN, PPP3CA, PPP3CC, PPP3CB, FKBP1A
Possible Mus musculus genes, matched automatically to the figure's text: Bcl2, Ppp3r1, Nfatc3, Prkcb, Prkcz, Mapk8, Bad, Mapk3, Casp3, Nfatc1, Prkaca, Mapk14, Ywhaz, Calm3, Ywhab, Prkce, Ep300, Nr4a1, Ywhah, Nfatc2, Prkcd, Ywhag, Ywhae, Csnk2a1, Mef2d, Sfn, Map3k8, Nup214, Ran, Ppp3ca, Ppp3cc, Ppp3cb, Fkbp1a

Caption: a 18 gene-disease associations with suggestive significance (PGBJ conditional < 0.05; i.e., after multiple-gene-conditioned fine-mapping analysis) are enriched in the “calcineurin-dependent NFAT signaling in leukocytes” pathway (comprising 55 genes; Methods), showing genetically altered gene expression for SCZ, CD, or UC compared to healthy controls. PPP3CA encodes the catalytic subunit calcineurin A; FKBP1A (also known as FKBP12) encodes a cis-trans prolyl isomerase that binds the immunosuppressant FK506 (tacrolimus). b The calcineurin inhibitor tacrolimus, used against various inflammatory diseases and as an immunosuppressant in organ-transplanted PSC-IBD patients, prevents NFAT signaling by binding to FKBP1A and causes inhibition of calcineurin. The reduced genetic expression of PPP3CA that we identified in intestinal and brain tissues causes an increased risk of SCZ and CD (Table ). Raw data of this figure can be found in Supplementary Data .
Paper: Cross-tissue transcriptome-wide association studies identify susceptibility genes shared between schizophrenia and inflammatory bowel disease. Florian Uellendahl-Werth, et al. Commun Biol. 2022;5:80. PMC8776955, F5
Pathway figure: Calcineurin-dependent NFAT signaling as shared signaling pathway for IBD and SCZ
